Caption: A summary of various approaches toward synthesis of 1,2,3-triazoles.
Paper: Synthesis of Biologically Relevant 1,2,3- and 1,3,4-Triazoles: From Classical Pathway to Green Chemistry. Lori Gonnet, et al. Molecules. 2021 Sep;26(18):5667. PMC8464795, F1
Pathway figure: Synthesis of Biologically Relevant 1,2,3- and 1,3,4-Triazoles: From Classical Pathway to Green Chemistry
